MNXR201974: reaction in the MetaNetX namespace

Reaction: 2 PMF (MNXM01) [side 1] + (R)-noradrenaline (MNXM31869) [side 2] = 2 PMF (MNXM01) [side 2] + (R)-noradrenaline (MNXM31869) [side 1]
Mass and charge balanced. Transport between compartments.

The same reaction in each source database:
- Rhea 73747: (R)-noradrenaline(in) + 2 H(+)(out) = (R)-noradrenaline(out) + 2 H(+)(in)
